# Spliceosome - Homo sapiens (human)
KEGG pathway hsa03040
Organism: Homo sapiens (human) (Eukaryotes > Animals > Mammals > Primates)
Class: Genetic Information Processing > Transcription

After transcription, eukaryotic mRNA precursors contain protein-coding exons and noncoding introns. In the following splicing, introns are excised and exons are joined by a macromolecular complex, the spliceosome. The standard spliceosome is made up of five small nuclear ribonucleoproteins (snRNPs), U1, U2, U4, U5, and U6 snRNPs, and several spliceosome-associated proteins (SAPs). Spliceosomes are not a simple stable complex, but a dynamic family of particles that assemble on the mRNA precursor and help fold it into a conformation that allows transesterification to proceed. Various spliceosome forms (e.g. A-, B- and C-complexes) have been identified.

Genes:
* ISY1-RAB43 (100534599): ISY1-RAB43 readthrough [K12870]
* PQBP1 (10084): polyglutamine binding protein 1 [K12865]
* HNRNPCL4 (101060301): heterogeneous nuclear ribonucleoprotein C like 4 [K12884]
* RNVU1-8 (101447996): RNA, variant U1 small nuclear 8 [K14276]
* ALYREF (10189): Aly/REF export factor [K12881]
* RNVU1-4 (101954264): RNA, variant U1 small nuclear 4 [K14276]
* RNVU1-14 (101954266): RNA, variant U1 small nuclear 14 [K14276]
* RNVU1-15 (101954267): RNA, variant U1 small nuclear 15 [K14276]
* RNVU1-17 (101954269): RNA, variant U1 small nuclear 17 [K14276]
* RNU6-9 (101954271): RNA, U6 small nuclear 9 [K14280]
* RNVU1-3 (101954272): RNA, variant U1 small nuclear 3 [K14276]
* RNVU1-1 (101954273): RNA, variant U1 small nuclear 1 [K14276]
* RNU6-7 (101954275): RNA, U6 small nuclear 7 [K14280]
* RNVU1-6 (101954276): RNA, variant U1 small nuclear 6 [K14276]
* RNVU1-19 (101954277): RNA, variant U1 small nuclear 19 [K14276]
* RNU6-8 (101954278): RNA, U6 small nuclear 8 [K14280]
* SF3B4 (10262): splicing factor 3b subunit 4 [K12831]
* U2AF1L5 (102724594): U2 small nuclear RNA auxiliary factor 1 like 5 [K12836]
* SMNDC1 (10285): survival motor neuron domain containing 1 [K12839]
* BCAS2 (10286): BCAS2 pre-mRNA processing factor [K12861]
* SF3A1 (10291): splicing factor 3a subunit 1 [K12825]
* RNU6-2 (103625684): RNA, U6 small nuclear 2 [K14280]
* PPIE (10450): peptidylprolyl isomerase E [K09564; EC 5.2.1.8]
* PPIH (10465): peptidylprolyl isomerase H [K09567; EC 5.2.1.8]
* CHERP (10523): calcium homeostasis endoplasmic reticulum protein [K12841]
* SLU7 (10569): spliceosome associated SLU7 [K12819]
* PRPF8 (10594): pre-mRNA processing factor 8 [K12856]
* RNU2-63P (106480225): RNA, U2 small nuclear 63, pseudogene [K14277]
* USP39 (10713): ubiquitin specific peptidase 39 [K12847]
* SRSF10 (10772): serine and arginine rich splicing factor 10 [K12900]
* TXNL4A (10907): thioredoxin like 4A [K12859]
* TCERG1 (10915): transcription elongation regulator 1 [K12824]
* SRSF8 (10929): serine and arginine rich splicing factor 8 [K12891]
* SF3A3 (10946): splicing factor 3a subunit 3 [K12827]
* SF3B2 (10992): splicing factor 3b subunit 2 [K12829]
* SNRNP27 (11017): small nuclear ribonucleoprotein U4/U6.U5 subunit 27 [K12846]
* LSM6 (11157): LSM6 homolog, U6 small nuclear RNA and mRNA degradation associated [K12625]
* DDX42 (11325): DEAD-box helicase 42 [K12835; EC 5.6.2.7]
* U2AF2 (11338): U2 small nuclear RNA auxiliary factor 2 [K12837]
* 124900488: U6 spliceosomal RNA [K14280]
* 124900516: U4 spliceosomal RNA [K14278]
* 124900632: U6 spliceosomal RNA [K14280]
* 124900883: U6 spliceosomal RNA [K14280]
* 124900884: U6 spliceosomal RNA [K14280]
* 124900885: U6 spliceosomal RNA [K14280]
* 124900887: U6 spliceosomal RNA [K14280]
* 124900915: U2 spliceosomal RNA [K14277]
* 124901219: U2 spliceosomal RNA [K14277]
* 124901224: U4 spliceosomal RNA [K14278]
* 124901516: U6 spliceosomal RNA [K14280]
* 124901518: U6 spliceosomal RNA [K14280]
* 124901863: U4 spliceosomal RNA [K14278]
* 124902331: U6 spliceosomal RNA [K14280]
* 124902333: U6 spliceosomal RNA [K14280]
* 124902335: U6 spliceosomal RNA [K14280]
* 124902818: U6 spliceosomal RNA [K14280]
* 124903091: U6 spliceosomal RNA [K14280]
* 124903120: U1 spliceosomal RNA [K14276]
* 124903275: U6 spliceosomal RNA [K14280]
* 124903414: U6 spliceosomal RNA [K14280]
* 124904107: U6 spliceosomal RNA [K14280]
* 124904108: U6 spliceosomal RNA [K14280]
* 124904109: U6 spliceosomal RNA [K14280]
* 124904122: U1 spliceosomal RNA [K14276]
* 124904135: U2 spliceosomal RNA [K14277]
* 124904136: U2 spliceosomal RNA [K14277]
* 124904137: U2 spliceosomal RNA [K14277]
* 124904138: U2 spliceosomal RNA [K14277]
* 124904139: U2 spliceosomal RNA [K14277]
* 124904140: U2 spliceosomal RNA [K14277]
* 124904141: U2 spliceosomal RNA [K14277]
* 124904142: U2 spliceosomal RNA [K14277]
* 124904143: U2 spliceosomal RNA [K14277]
* 124904144: U2 spliceosomal RNA [K14277]
* 124904145: U2 spliceosomal RNA [K14277]
* 124904146: U2 spliceosomal RNA [K14277]
* 124904147: U2 spliceosomal RNA [K14277]
* 124904613: U1 spliceosomal RNA [K14276]
* RNVU1-28 (124904616): RNA, variant U1 small nuclear 28 [K14276]
* RNVU1-31 (124904619): RNA, variant U1 small nuclear 31 [K14276]
* RNVU1-27 (124904621): RNA, variant U1 small nuclear 27 [K14276]
* RNVU1-26 (124904624): RNA, variant U1 small nuclear 26 [K14276]
* RNVU1-30 (124904627): RNA, variant U1 small nuclear 30 [K14276]
* 124904631: U1 spliceosomal RNA [K14276]
* 124904634: U1 spliceosomal RNA [K14276]
* 124904651: U2 spliceosomal RNA [K14277]
* 124904694: U6 spliceosomal RNA [K14280]
* 124904697: U6 spliceosomal RNA [K14280]
* 124904706: U6 spliceosomal RNA [K14280]
* 124904727: U6 spliceosomal RNA [K14280]
* 124904986: U6 spliceosomal RNA [K14280]
* 124905062: U2 spliceosomal RNA [K14277]
* 124905168: U6 spliceosomal RNA [K14280]
* 124905169: U6 spliceosomal RNA [K14280]
* 124905264: U6 spliceosomal RNA [K14280]
* 124905313: Un U6 spliceosomal RNA [K14280]
* 124905321: U1 spliceosomal RNA [K14276]
* 124905326: U6 spliceosomal RNA [K14280]
* 124905327: U6 spliceosomal RNA [K14280]
* 124905334: Un U6 spliceosomal RNA [K14280]
* 124905519: U6 spliceosomal RNA [K14280]
* 124905574: U1 spliceosomal RNA [K14276]
* 124906338: U6 spliceosomal RNA [K14280]
* HNRNPA1L2 (144983): heterogeneous nuclear ribonucleoprotein A1 like 2 [K12741]
* CCDC12 (151903): coiled-coil domain containing 12 [K12871]
* ZMAT2 (153527): zinc finger matrin-type 2 [K12848]
* DDX5 (1655): DEAD-box helicase 5 [K12823; EC 5.6.2.7]
* DHX8 (1659): DEAH-box helicase 8 [K12818; EC 5.6.2.6]
* DHX15 (1665): DEAH-box helicase 15 [K12820; EC 5.6.2.6]
* U2AF1L4 (199746): U2 small nuclear RNA auxiliary factor 1 like 4 [K12836]
* HNRNPA3 (220988): heterogeneous nuclear ribonucleoprotein A3 [K12741]
* CASC3 (22794): CASC3 exon junction complex subunit [K14323]
* PUF60 (22827): poly(U) binding splicing factor 60 [K12838]
* NCBP2 (22916): nuclear cap binding protein subunit 2 [K12883]
* SNW1 (22938): SNW domain containing 1 [K06063]
* ACIN1 (22985): apoptotic chromatin condensation inducer 1 [K12875]
* SNRNP200 (23020): small nuclear ribonucleoprotein U5 subunit 200 [K12854; EC 5.6.2.6]
* U2SURP (23350): U2 snRNP associated SURP domain containing [K12842]
* SF3B3 (23450): splicing factor 3b subunit 3 [K12830]
* SF3B1 (23451): splicing factor 3b subunit 1 [K12828]
* LSM5 (23658): LSM5 homolog, U6 small nuclear RNA and mRNA degradation associated [K12624]
* PRPF6 (24148): pre-mRNA processing factor 6 [K12855]
* FUS (2521): FUS RNA binding protein [K13098]
* PRPF40B (25766): pre-mRNA processing factor 40B [K12821]
* LSM4 (25804): LSM4 homolog, U6 small nuclear RNA and mRNA degradation associated [K12623]
* SYF2 (25949): SYF2 pre-mRNA splicing factor [K12868]
* PRPF31 (26121): pre-mRNA processing factor 31 [K12844]
* RNU6-1 (26827): RNA, U6 small nuclear 1 [K14280]
* RNU5F-1 (26828): RNA, U5F small nuclear 1 [K14279]
* RNU5E-1 (26829): RNA, U5E small nuclear 1 [K14279]
* RNU5D-1 (26830): RNA, U5D small nuclear 1 [K14279]
* RNU5A-1 (26831): RNA, U5A small nuclear 1 [K14279]
* RNU5B-1 (26832): RNA, U5B small nuclear 1 [K14279]
* RNU4-2 (26834): RNA, U4 small nuclear 2 [K14278]
* RNU4-1 (26835): RNA, U4 small nuclear 1 [K14278]
* RNU2-2 (26855): RNA, U2 small nuclear 2 [K14277]
* RNVU1-18 (26863): RNA, variant U1 small nuclear 18 [K14276]
* RNVU1-7 (26864): RNA, variant U1 small nuclear 7 [K14276]
* RNU1-3 (26869): RNA, U1 small nuclear 3 [K14276]
* RNU1-2 (26870): RNA, U1 small nuclear 2 [K14276]
* RNU1-1 (26871): RNA, U1 small nuclear 1 [K14276]
* GPKOW (27238): G-patch domain and KOW motifs [K13101]
* LSM3 (27258): LSM3 homolog, U6 small nuclear RNA and mRNA degradation associated [K12622]
* RBMX (27316): RNA binding motif protein X-linked [K12885]
* PRPF19 (27339): pre-mRNA processing factor 19 [K10599; EC 2.3.2.27]
* TRA2A (29896): transformer 2 alpha homolog [K12897]
* HNRNPA1 (3178): heterogeneous nuclear ribonucleoprotein A1 [K12741]
* HNRNPC (3183): heterogeneous nuclear ribonucleoprotein C [K12884]
* HNRNPK (3190): heterogeneous nuclear ribonucleoprotein K [K12886]
* HNRNPU (3192): heterogeneous nuclear ribonucleoprotein U [K12888]
* HSPA1A (3303): heat shock protein family A (Hsp70) member 1A [K03283]
* HSPA1B (3304): heat shock protein family A (Hsp70) member 1B [K03283]
* HSPA1L (3305): heat shock protein family A (Hsp70) member 1 like [K03283]
* HSPA6 (3310): heat shock protein family A (Hsp70) member 6 [K03283]
* HSPA8 (3312): heat shock protein family A (Hsp70) member 8 [K03283]
* HNRNPCL1 (343069): heterogeneous nuclear ribonucleoprotein C like 1 [K12884]
* NCBP2L (392517): nuclear cap binding protein subunit 2 like [K12883]
* MAGOH (4116): mago homolog, exon junction complex subunit [K12877]
* HNRNPCL2 (440563): heterogeneous nuclear ribonucleoprotein C like 2 [K12884]
* HNRNPM (4670): heterogeneous nuclear ribonucleoprotein M [K12887]
* NCBP1 (4686): nuclear cap binding protein subunit 1 [K12882]
* SNU13 (4809): small nuclear ribonucleoprotein 13 [K12845]
* RBMXL1 (494115): RBMX like 1 [K12885]
* PCBP1 (5093): poly(rC) binding protein 1 [K12889]
* CRNKL1 (51340): crooked neck pre-mRNA splicing factor 1 [K12869]
* CDC40 (51362): cell division cycle 40 [K12816]
* CWC15 (51503): CWC15 spliceosome associated protein [K12863]
* RBMX2 (51634): RNA binding motif protein X-linked 2 [K13107]
* SF3B6 (51639): splicing factor 3b subunit 6 [K12833]
* PPIL1 (51645): peptidylprolyl isomerase like 1 [K12733; EC 5.2.1.8]
* LSM7 (51690): LSM7 homolog, U6 small nuclear RNA and mRNA degradation associated [K12626]
* LSM8 (51691): LSM8 homolog, U6 small nuclear RNA associated [K12627]
* WBP11 (51729): WW domain binding protein 11 [K12866]
* PLRG1 (5356): pleiotropic regulator 1 [K12862]
* CWC25 (54883): CWC25 spliceosome associated protein [K28450]
* MAGOHB (55110): mago homolog B, exon junction complex subunit [K12877]
* PRPF38B (55119): pre-mRNA processing factor 38B [K12850]
* PRPF40A (55660): pre-mRNA processing factor 40A [K12821]
* RBM22 (55696): RNA binding motif protein 22 [K12872]
* YJU2 (55702): YJU2 splicing factor homolog [K28527]
* CTNNBL1 (56259): catenin beta like 1 [K12864]
* XAB2 (56949): XPA binding protein 2 [K12867]
* THOC2 (57187): THO complex subunit 2 [K12879]
* ISY1 (57461): ISY1 spliceosome associated protein [K12870]
* LSM2 (57819): LSM2 homolog, U6 small nuclear RNA and mRNA degradation associated [K12621]
* RBM25 (58517): RNA binding motif protein 25 [K12822]
* RNU1-4 (6060): RNA, U1 small nuclear 4 [K14276]
* RNVU1-2A (6063): RNA, variant U1 small nuclear 2A [K14276]
* RNU2-1 (6066): RNA, U2 small nuclear 1 [K14277]
* RP9 (6100): RP9 pre-mRNA splicing factor [K19604]
* SRSF1 (6426): serine and arginine rich splicing factor 1 [K12890]
* HNRNPA1L3 (642659): heterogeneous nuclear ribonucleoprotein A1 like 3 [K12741]
* SRSF2 (6427): serine and arginine rich splicing factor 2 [K12891]
* SRSF3 (6428): serine and arginine rich splicing factor 3 [K12892]
* SRSF4 (6429): serine and arginine rich splicing factor 4 [K12893]
* SRSF5 (6430): serine and arginine rich splicing factor 5 [K12893]
* SRSF6 (6431): serine and arginine rich splicing factor 6 [K12893]
* SRSF7 (6432): serine and arginine rich splicing factor 7 [K12896]
* TRA2B (6434): transformer 2 beta homolog [K12897]
* HNRNPCL3 (649330): heterogeneous nuclear ribonucleoprotein C like 3 [K12884]
* SNRNP70 (6625): small nuclear ribonucleoprotein U1 subunit 70 [K11093]
* SNRPA (6626): small nuclear ribonucleoprotein polypeptide A [K11091]
* SNRPA1 (6627): small nuclear ribonucleoprotein polypeptide A' [K11092]
* SNRPB (6628): small nuclear ribonucleoprotein polypeptides B and B1 [K11086]
* SNRPB2 (6629): small nuclear ribonucleoprotein polypeptide B2 [K11094]
* SNRPC (6631): small nuclear ribonucleoprotein polypeptide C [K11095]
* SNRPD1 (6632): small nuclear ribonucleoprotein D1 polypeptide [K11087]
* SNRPD2 (6633): small nuclear ribonucleoprotein D2 polypeptide [K11096]
* SNRPD3 (6634): small nuclear ribonucleoprotein D3 polypeptide [K11088]
* SNRPE (6635): small nuclear ribonucleoprotein polypeptide E [K11097]
* SNRPF (6636): small nuclear ribonucleoprotein polypeptide F [K11098]
* SNRPG (6637): small nuclear ribonucleoprotein polypeptide G [K11099]
* U2AF1 (7307): U2 small nuclear RNA auxiliary factor 1 [K12836]
* SF1 (7536): splicing factor 1 [K13095]
* DDX39B (7919): DExD-box helicase 39B [K12812; EC 5.6.2.7]
* THOC6 (79228): THO complex subunit 6 [K13175]
* SNIP1 (79753): Smad nuclear interacting protein 1 [K13108]
* THOC7 (80145): THO complex subunit 7 [K13176]
* SF3A2 (8175): splicing factor 3a subunit 2 [K12826]
* SF3B5 (83443): splicing factor 3b subunit 5 [K12832]
* THOC3 (84321): THO complex subunit 3 [K12880]
* DHX16 (8449): DEAH-box helicase 16 [K12813; EC 5.6.2.6]
* BUD13 (84811): BUD13 spliceosome associated protein [K13106]
* PHF5A (84844): PHD finger protein 5A [K12834]
* PRPF38A (84950): pre-mRNA processing factor 38A [K12849]
* RBM17 (84991): RNA binding motif protein 17 [K12840]
* PRPF18 (8559): pre-mRNA processing factor 18 [K12817]
* THOC5 (8563): THO complex subunit 5 [K13174]
* SRSF9 (8683): serine and arginine rich splicing factor 9 [K12890, K21123]
* BUD31 (8896): BUD31 spliceosome associated protein [K12873]
* SART1 (9092): spliceosome associated factor 1, recruiter of U4/U6.U5 tri-snRNP [K11984]
* PRPF4 (9128): pre-mRNA splicing tri-snRNP complex factor PRPF4 [K12662]
* PRPF3 (9129): pre-mRNA processing factor 3 [K12843]
* EFTUD2 (9343): elongation factor Tu GTP binding domain containing 2 [K12852]
* SNRNP40 (9410): small nuclear ribonucleoprotein U5 subunit 40 [K12857]
* DDX23 (9416): DEAD-box helicase 23 [K12858; EC 5.6.2.7]
* AQR (9716): aquarius intron-binding spliceosomal factor [K12874]
* EIF4A3 (9775): eukaryotic translation initiation factor 4A3 [K13025; EC 5.6.2.7]
* DHX38 (9785): DEAH-box helicase 38 [K12815; EC 5.6.2.6]
* DDX46 (9879): DEAD-box helicase 46 [K12811; EC 5.6.2.7]
* CDC5L (988): cell division cycle 5 like [K12860]
* RBM8A (9939): RNA binding motif protein 8A [K12876]
* THOC1 (9984): THO complex subunit 1 [K12878]

Network elements:
* Sm core assembly and 3 end processing of pre U1 snRNA (N01963): (preU1snRNA+SNRNP70) == SMN == SmCore -- TOE1 -> preU1snRNP
* pre U1 snRNP import and U1 snRNP formation (N01964): m7G-preU1snRNP -- TGS1 -> TmG-preU1snRNP -- SNUPN+KPNB1 -> TmG-preU1snRNP(nucleus) == (SNRPA+SNRPC)
* Spliceosome assembly (E and A complex formation) (N01968)
* U4/U6-U5 snRNP fomation (N01969)
* Spliceosome assembly (B complex formation) (N01970)
* spliceosome activation (N01971)
* Spliceosome catalysis (branching) (N01972): Bact == DHX38+YJU2+CWC25+ISY1 -- DHX16 -> B*complex == EJC -- CWC25+YJU2 -> Ccomplex
* Spliceosome catalysis (exon ligation) (N01993)
* Spliceosome disassembly (N01994)
* mRNA export to the cytoplasm (N01995)

Drugs:
* Zotatifin (USAN/INN); Obefazimod (USAN)

References:
* Wahl MC et al. The spliceosome: design principles of a dynamic RNP machine. Cell 136:701-18 (2009) doi:10.1016/j.cell.2009.02.009
* Morris DP and Greenleaf AL. The splicing factor, Prp40, binds the phosphorylated carboxyl-terminal domain of RNA polymerase II. J Biol Chem 275:39935-43 (2000) doi:10.1074/jbc.M004118200
* Chen YI et al. Proteomic analysis of in vivo-assembled pre-mRNA splicing complexes expands the catalog of participating factors. Nucleic Acids Res 35:3928-44 (2007) doi:10.1093/nar/gkm347
* Ritchie DB et al. Spliceosome structure: piece by piece. Biochim Biophys Acta 1789:624-33 (2009) doi:10.1016/j.bbagrm.2009.08.010
* Bertram K et al. Cryo-EM Structure of a Pre-catalytic Human Spliceosome Primed for Activation. Cell 170:701-713.e11 (2017) doi:10.1016/j.cell.2017.07.011
* Zhang X et al. Structure of the human activated spliceosome in three conformational states. Cell Res 28:307-322 (2018) doi:10.1038/cr.2018.14
* Haselbach D et al. Structure and Conformational Dynamics of the Human Spliceosomal B(act) Complex. Cell 172:454-464.e11 (2018) doi:10.1016/j.cell.2018.01.010
* Zhan X et al. Molecular basis for the activation of human spliceosome. Nat Commun 15:6348 (2024) doi:10.1038/s41467-024-50785-0
